Revisiting the role of CD4+ T cells in cancer immunotherapy—new insights into old paradigms
Revisiting the role of CD4+ T cells in cancer immunotherapy—new insights into old paradigms. Rong En Tay, et al. Cancer Gene Ther. 2021;28(1):5-17. PMC7886651, F1

CD4+ T cells are T lymphocytes that express T cell receptors (TCRs) recognising peptide antigens presented in the context of Class II major histocompatibility complex (MHC II) molecules. CD4+ T cells express the TCR co-receptor CD4, which binds to the β2 domain of MHC II and facilitates TCR engagement with peptide-MHC II complexes on antigen-presenting cells []. During thymic development, the cell fate of developing thymocytes is decided by their TCR affinity for self-peptide-MHC complexes presented by thymic epithelial cells. Thymocytes that have little to no affinity for self-peptide do not initiate activating signals from their TCR complexes and thus die by neglect. Conversely, thymocytes with high self-reactivity are negatively selected and deleted by apoptosis. Thymocytes with intermediate TCR affinities below the negative selection threshold receive positive selection via activating TCR signals and complete thymic maturation as naïve conventional T cells (TH0). Some thymocytes with moderately high affinities to self-antigen are redirected into the regulatory T cell (Treg) developmental pathway, where they acquire immunosuppressive function to regulate tissue homoeostasis and resolution of immune responses [, ]. Upon receiving cues from the cytokine milieu together with TCR activation, naive CD4+ T cells upregulate expression of key transcription factors regulating subset differentiation, which in turn drive the expression of major effector cytokines associated with each particular subtype [, ]. Key transcription factors and cytokines involved are indicated for individual subtypes. CD4+ T cells augment the development of the CTL response [, ] and are required for the development of CD8+ T cell immunity (reviewed extensively here []) in their role as central co-ordinators of adaptive immunity. Unlike CD8+ T cells, whose primary function is to mediate cell contact-dependent cytotoxicity of infected or malignant cells, CD4+ T cells exhibit a diverse repertoire of effector functions and exhibit considerable phenotypic plasticity and heterogeneity depending on local context and microenvironment [, ]. CD4+ T cells activated in the periphery can also differentiate into induced Tregs (iTregs), which are able to mediate immunosuppression similar to thymic Tregs (tTregs).

Candidate Homo sapiens genes, from OCR of the figure and alias matching: CD4, IFNG, STAT3, FOXP3, GATA3, STAT6, IRF4, BCL6, STAT1
Candidate Mus musculus genes, from OCR of the figure and alias matching: Cd4, Ifng, Stat3, Foxp3, Gata3, Stat6, Irf4, Bcl6, Stat1, T2
